# insE3EF3F3

Organism: Escherichia coli K-12 MG1655
Source: RegulonDB 14.5
Location: 566842-568004, forward strand
Promoter sequences: the transcription start is the capital letter

Genes in order:
1. insE3 (b0540): DLP12 prophage; IS3 element protein InsE
2. insEF3 (None): IS3 element transposase
3. insF3 (b0541): DLP12 prophage; IS3 element protein InsF

Transcription units:
- insE3, insEF3, insF3. Weak evidence.
